Organism: Halorhodospira halophila (strain DSM 244 / SL1) (Ectothiorhodospira halophila (strain DSM 244 / SL1))

Member: Malonyl-[acyl-carrier protein] O-methyltransferase, gene bioC (Hhal_0960), UniProt A1WVM4, EC 2.1.1.197
  malonyl-[ACP] + S-adenosyl-L-methionine = malonyl-[ACP] methyl ester + S-adenosyl-L-homocysteine [RHEA:17105]
  Evidence for the pathway: by sequence model
Member: 8-amino-7-oxononanoate synthase, gene bioF (Hhal_0962), UniProt A1WVM6, EC 2.3.1.47
  6-carboxyhexanoyl-[ACP] + L-alanine + H(+) = (8S)-8-amino-7-oxononanoate + holo-[ACP] + CO2 [RHEA:42288]
  Cofactors: pyridoxal 5'-phosphate
  Function: Catalyzes the decarboxylative condensation of pimeloyl-[acyl-carrier protein] and L-alanine to produce 8-amino-7-oxononanoate (AON), [acyl-carrier protein], and carbon dioxide.
  Evidence for the pathway: by sequence model

Sub-pathway: biotin from 7,8-diaminononanoate
Step 2 of 2: Biotin synthase, gene bioB (Hhal_0963), UniProt A1WVM7, EC 2.8.1.6
  (4R,5S)-dethiobiotin + (sulfur carrier)-SH + 2 reduced [2Fe-2S]-[ferredoxin] + 2 S-adenosyl-L-methionine = (sulfur carrier)-H + biotin + 2 5'-deoxyadenosine + 2 L-methionine + 2 oxidized [2Fe-2S]-[ferredoxin] [RHEA:22060]
  Cofactors: [4Fe-4S] cluster, [2Fe-2S] cluster
  Function: Catalyzes the conversion of dethiobiotin (DTB) to biotin by the insertion of a sulfur atom into dethiobiotin via a radical-based mechanism.
  Evidence for the pathway: by sequence model

Pathway: biotin biosynthesis (cofactor biosynthesis) in Halorhodospira halophila (strain DSM 244 / SL1) (Ectothiorhodospira halophila (strain DSM 244 / SL1)).
